HMOX1: pathway-derived functional interactions
Reactome functional interaction network. Organism: Homo sapiens.

HMOX1 acts on [catalysis, same complex, shared input] BAG6, GET4, SGTA, UBL4A.
HMOX1 acts on and is acted on by [catalysis, same complex, shared input] GET3.
HMOX1 acts on and is acted on by [catalysis, shared input] ALDH3A2, CYB5A, EMD, OTOF, SEC61B, SEC61G, SERP1, STX1A, STX5, UBE2J2, VAMP2, VAPA.
HMOX1 inhibits (-) [inhibition] NLRP3, PTK6, STAP2, TXNIP.
HMOX1 inhibits (-) and is acted on by [expression control, inhibition] STAT3.
HMOX1 is acted on by [catalysis] HM13.
HMOX1 is acted on by [expression control] CEBPB, CREB1, ETS1, FLI1, HIF1A, KCNH2, MAFF, MAFK, NFIC, NFKB1, SMAD7, SP1, SPI1, TFAP2A, USF1, USF2.
HMOX1 is functionally linked, without direction, to [same complex, shared input] CAMLG, GET1.